Context-dependent role of group 2 innate lymphoid cells in lung diseases
The context-dependent role of group 2 innate lymphoid cells in lung diseases. Yue Chen, et al. Acta Biochim Biophys Sin (Shanghai). 2026 Jan 25;58(1). PMC12862609, F0

Factors modulating ILC2 activation and phenotypic plasticityActivating receptors [7], inhibitory receptors (bottom), and their regulation of ILC2s are indicated. Under conditions of lung inflammation, IL-12 and IL-18 promote the conversion of ILC2s into ILC1-like cells, which are characterized by the production of IFN-γ and TGF-β. ILC2-to-ILC1 conversion can be reversed by IL-4. Furthermore, the ILC2 subpopulation can be converted into ILC3-like cells, which produce IL-17 in response to IL-1β, IL-23 and TGF-β. The transdifferentiation of ILC2s into IL-17-producing ILCs induced by IL-1β and TGF-β is inhibited by IL-4, and the IL-23 signaling pathway is inhibited by vitamin D3

Candidate Homo sapiens genes, from OCR of the figure and alias matching: ST2, ICOS, NMUR1, IL13, RAMP1
